L-fucose (Homo sapiens): relations recorded in Recon X
These relations were computed from reaction records, so a cited paper may support only one of the underlying steps.

L-fucose is used to produce L-fucopyranose 1-phosphate; L-fuculose [PMID 457669, 5050937].